WBP11: pathway-derived functional interactions
Reactome functional interaction network. Organism: Homo sapiens.

- WBP11 acts on [catalysis, same complex, shared input] AQR, BCAS2, BUD31, C9ORF78, CACTIN, CASC3, CCDC12, CDC5L, CRNKL1, CTNNBL1, CWC15, CWC22, CWC25, CWC27, CWF19L2, DDX41, DHX16, DHX35, DHX38, DHX8, EIF4A3, FAM32A, FAM50A, GCFC2, GPATCH1, GPKOW, HSPA8, ISY1, LENG1, MAGOH, MAGOHB, NKAP, NSRP1, PLRG1, PPIE, PPIG, PPIL1, PPIL2, PPIL3, PPIL4, PPWD1, PRCC, PRKRIP1, PRPF18, PRPF19, RBM22, RBM8A, RNF113A, SDE2, SLU7, SNW1, STEEP1, SYF2, TFIP11, UPF3B, WDR70, XAB2, YJU2, ZNF830.
- WBP11 acts on and is acted on by [catalysis, same complex, shared input] ACIN1, ALYREF, BUD13, CDC40, CHERP, DDX23, DDX39B, DDX42, DDX46, DDX5, DHX15, DHX9, EFTUD2, FUS, GTF2F1, GTF2F2, HNRNPA1, HNRNPA2B1, HNRNPA3, HNRNPC, HNRNPD, HNRNPF, HNRNPH1, HNRNPH2, HNRNPK, HNRNPL, HNRNPM, HNRNPR, HNRNPU, IK, MFAP1, MTREX, NCBP1, NCBP2, PCBP1, PCBP2, PHF5A, PNN, POLR2A, POLR2B, POLR2C, POLR2D, POLR2E, POLR2F, POLR2G, POLR2H, POLR2I, POLR2J, POLR2K, POLR2L, PQBP1, PRPF38A, PRPF6, PRPF8, PTBP1, PUF60, RBM10, RBM17, RBMX, RBMX2, RNPS1, SAP18, SF3A1, SF3A2, SF3A3, SF3B1, SF3B2, SF3B3, SF3B4, SF3B5, SF3B6, SMNDC1, SMU1, SNIP1, SNRNP200, SNRNP40, SNRPA1, SNRPB, SNRPB2, SNRPD1, SNRPD2, SNRPD3, SNRPE, SNRPF, SNRPG, SNRPN, SRRM1, SRRM2, SRRT, SRSF1, SRSF10, SRSF11, SRSF12, SRSF2, SRSF3, SRSF4, SRSF5, SRSF6, SRSF7, SRSF8, SRSF9, TCERG1, TRA2B, TXNL4A, U2AF1, U2AF1L4, U2AF2, U2SURP, UBL5, WBP4, YBX1, ZMAT2.
- WBP11 is acted on by [catalysis, same complex, shared input] RBM5.
- WBP11 is acted on by [catalysis, shared input] LSM2, LSM3, LSM4, LSM5, LSM6, LSM7, LSM8, PPIH, PRP4K, PRPF3, PRPF31, PRPF4, PRPF40A, RBM25, RBM39, RBM42, SART1, SNRNP27, SNRNP70, SNRPA, SNRPC, SNU13, USP39.
- WBP11 is functionally linked, without direction, to [same complex] CCAR1, CD2BP2, CLP1, CPSF1, CPSF2, CPSF3, CPSF4, CPSF6, CPSF7, CSTF1, CSTF2, CSTF2T, CSTF3, DNAJC8, ELAVL1, ELAVL2, FIP1L1, HNRNPA0, HNRNPUL1, NUDT21, PABPN1, PAPOLA, PCF11, SUGP1, SYMPK, WDR33.